# C5
Organism: Homo sapiens
Protein name: Complement C5

Receptors in cell-cell communication lists:
1. C5AR1 (C5a anaphylatoxin chemotactic receptor 1): listed by Baccin 2019 (via LIANA), CellChatDB (via LIANA), CellChatDB v2, CellPhoneDB (via LIANA), CellPhoneDB v5, CellTalkDB, Cellinker (via LIANA), ConnectomeDB2025, EMBRACE (via LIANA), Guide to Pharmacology (via LIANA), HPMR (via LIANA), LIANA consensus, LRdb, NicheNet v1, NicheNet v2, OmniPath ligrecextra, Pavlicev 2017, Qiao 2014, Ramilowski 2015, Raredon 2019, connectomeDB2020, iTALK; COMPLEMENT signalling; secreted signaling; KEGG: hsa04080; Signaling by Complement; ligand-receptor; secreted ligand; literature supported; stimulation; Complement; PMID 1847994, 10602324, 9881961, 15661745, 11773063, 9553099, 37852260, 36806352, 37169960
2. C5AR2 (C5a anaphylatoxin chemotactic receptor 2): listed by Baccin 2019 (via LIANA), CellPhoneDB (via LIANA), CellPhoneDB v5, CellTalkDB, ConnectomeDB2025, EMBRACE (via LIANA), Guide to Pharmacology (via LIANA), HPMR (via LIANA), LIANA consensus, LRdb, NicheNet v1, NicheNet v2, OmniPath ligrecextra, Pavlicev 2017, Ramilowski 2015, Raredon 2019, connectomeDB2020, iTALK; Signaling by Complement; ligand-receptor; secreted ligand; literature supported; stimulation; Complement; PMID 11773063, 12899627
3. ADRA2A (Alpha-2A adrenergic receptor): listed by CellTalkDB, LIANA consensus, LRdb, NicheNet v1, OmniPath ligrecextra; predicted; PMID 32196115
4. GRM7 (Metabotropic glutamate receptor 7): listed by CellTalkDB, LIANA consensus, LRdb, NicheNet v1, OmniPath ligrecextra; predicted; PMID 32196115
5. MTNR1A (Melatonin receptor type 1A): listed by CellTalkDB, LIANA consensus, LRdb, NicheNet v1, OmniPath ligrecextra; predicted; PMID 32196115
6. C3AR1 (C3a anaphylatoxin chemotactic receptor): listed by NicheNet v1, Pavlicev 2017; predicted
7. ACKR3 (Atypical chemokine receptor 3): listed by NicheNet v1; predicted
8. ADORA1 (Adenosine receptor A1): listed by NicheNet v1; predicted
9. ADORA3 (Adenosine receptor A3): listed by NicheNet v1; predicted
10. ADRA2B (Alpha-2B adrenergic receptor): listed by NicheNet v1; predicted
11. ADRA2C (Alpha-2C adrenergic receptor): listed by NicheNet v1; predicted
12. AGTR2 (Type-2 angiotensin II receptor): listed by NicheNet v1; predicted
13. APLNR (Apelin receptor): listed by NicheNet v1; predicted
14. BDKRB1 (B1 bradykinin receptor): listed by NicheNet v1; predicted
15. BDKRB2 (B2 bradykinin receptor): listed by NicheNet v1; predicted
16. CASR (Extracellular calcium-sensing receptor): listed by NicheNet v1; predicted
17. CCR1 (C-C chemokine receptor type 1): listed by NicheNet v1; predicted
18. CCR10 (C-C chemokine receptor type 10): listed by NicheNet v1; predicted
19. CCR2 (C-C chemokine receptor type 2): listed by NicheNet v1; predicted
20. CCR3 (C-C chemokine receptor type 3): listed by NicheNet v1; predicted
21. CCR4 (C-C chemokine receptor type 4): listed by NicheNet v1; predicted
22. CCR5 (C-C chemokine receptor type 5): listed by NicheNet v1; predicted
23. CCR6 (C-C chemokine receptor type 6): listed by NicheNet v1; predicted
24. CCR7 (C-C chemokine receptor type 7): listed by NicheNet v1; predicted
25. CCR8 (C-C chemokine receptor type 8): listed by NicheNet v1; predicted
26. CCR9 (C-C chemokine receptor type 9): listed by NicheNet v1; predicted
27. CHRM2 (Muscarinic acetylcholine receptor M2): listed by NicheNet v1; predicted
28. CHRM4 (Muscarinic acetylcholine receptor M4): listed by NicheNet v1; predicted
29. CNR1 (Cannabinoid receptor 1): listed by NicheNet v1; predicted
30. CNR2 (Cannabinoid receptor 2): listed by NicheNet v1; predicted
31. CXCR1 (C-X-C chemokine receptor type 1): listed by NicheNet v1; predicted
32. CXCR2 (C-X-C chemokine receptor type 2): listed by NicheNet v1; predicted
33. CXCR3 (C-X-C chemokine receptor type 3): listed by NicheNet v1; predicted
34. CXCR4 (C-X-C chemokine receptor type 4): listed by NicheNet v1; predicted
35. CXCR5 (C-X-C chemokine receptor type 5): listed by NicheNet v1; predicted
36. CXCR6 (C-X-C chemokine receptor type 6): listed by NicheNet v1; predicted
37. DRD2 (Dopamine receptor D2): listed by NicheNet v1; predicted
38. DRD3 (Dopamine receptor D3): listed by NicheNet v1; predicted
39. DRD4 (Dopamine receptor D4): listed by NicheNet v1; predicted
40. FPR1 (N-formyl peptide receptor 1): listed by NicheNet v1; predicted
41. FPR2 (N-formyl peptide receptor 2): listed by NicheNet v1; predicted
42. GABBR1 (Gamma-aminobutyric acid type B receptor subunit 1): listed by NicheNet v1; predicted
43. GABBR2 (Gamma-aminobutyric acid type B receptor subunit 2): listed by NicheNet v1; predicted
44. GALR1 (Galanin receptor type 1): listed by NicheNet v1; predicted
45. GALR2 (Galanin receptor type 2): listed by NicheNet v1; predicted
46. GALR3 (Galanin receptor type 3): listed by NicheNet v1; predicted
47. GPER1 (G protein-coupled estrogen receptor 1): listed by NicheNet v1; predicted
48. GPR17 (Uracil nucleotide/cysteinyl leukotriene receptor): listed by NicheNet v1; predicted
49. GPR18 (N-arachidonyl glycine receptor): listed by NicheNet v1; predicted
50. GPR55 (G protein-coupled receptor 55): listed by NicheNet v1; predicted
51. GRM2 (Metabotropic glutamate receptor 2): listed by NicheNet v1; predicted
52. GRM3 (Metabotropic glutamate receptor 3): listed by NicheNet v1; predicted
53. GRM4 (Metabotropic glutamate receptor 4): listed by NicheNet v1; predicted
54. GRM6 (Metabotropic glutamate receptor 6): listed by NicheNet v1; predicted
55. GRM8 (Metabotropic glutamate receptor 8): listed by NicheNet v1; predicted
56. HCAR1 (Hydroxycarboxylic acid receptor 1): listed by NicheNet v1; predicted
57. HCAR2 (Hydroxycarboxylic acid receptor 2): listed by NicheNet v1; predicted
58. HCAR3 (Hydroxycarboxylic acid receptor 3): listed by NicheNet v1; predicted
59. HRH3 (Histamine H3 receptor): listed by NicheNet v1; predicted
60. HRH4 (Histamine H4 receptor): listed by NicheNet v1; predicted
61. HTR1A (5-hydroxytryptamine receptor 1A): listed by NicheNet v1; predicted
62. HTR1B (5-hydroxytryptamine receptor 1B): listed by NicheNet v1; predicted
63. HTR1D (5-hydroxytryptamine receptor 1D): listed by NicheNet v1; predicted
64. HTR1F (5-hydroxytryptamine receptor 1F): listed by NicheNet v1; predicted
65. HTR5A (5-hydroxytryptamine receptor 5A): listed by NicheNet v1; predicted
66. LPAR1 (Lysophosphatidic acid receptor 1): listed by NicheNet v1; predicted
67. LPAR2 (Lysophosphatidic acid receptor 2): listed by NicheNet v1; predicted
68. LPAR3 (Lysophosphatidic acid receptor 3): listed by NicheNet v1; predicted
69. LPAR5 (Lysophosphatidic acid receptor 5): listed by NicheNet v1; predicted
70. MCHR1 (Melanin-concentrating hormone receptor 1): listed by NicheNet v1; predicted
71. MTNR1B (Melatonin receptor type 1B): listed by NicheNet v1; predicted
72. NMUR1 (Neuromedin-U receptor 1): listed by NicheNet v1; predicted
73. NMUR2 (Neuromedin-U receptor 2): listed by NicheNet v1; predicted
74. NPBWR1 (Neuropeptides B/W receptor type 1): listed by NicheNet v1; predicted
75. NPY1R (Neuropeptide Y receptor type 1): listed by NicheNet v1; predicted
76. NPY2R (Neuropeptide Y receptor type 2): listed by NicheNet v1; predicted
77. NPY4R (Neuropeptide Y receptor type 4): listed by NicheNet v1; predicted
78. NPY5R (Neuropeptide Y receptor type 5): listed by NicheNet v1; predicted
79. OPRD1 (Delta-type opioid receptor): listed by NicheNet v1; predicted
80. OPRK1 (Kappa-type opioid receptor): listed by NicheNet v1; predicted
81. OPRL1 (Nociceptin receptor): listed by NicheNet v1; predicted
82. OPRM1 (Mu-type opioid receptor): listed by NicheNet v1; predicted
83. OXGR1 (2-oxoglutarate receptor 1): listed by NicheNet v1; predicted
84. P2RY12 (P2Y purinoceptor 12): listed by NicheNet v1; predicted
85. P2RY13 (P2Y purinoceptor 13): listed by NicheNet v1; predicted
86. P2RY14 (P2Y purinoceptor 14): listed by NicheNet v1; predicted
87. P2RY4 (P2Y purinoceptor 4): listed by NicheNet v1; predicted
88. PTGDR2 (Prostaglandin D2 receptor 2): listed by NicheNet v1; predicted
89. PTGER3 (Prostaglandin E2 receptor EP3 subtype): listed by NicheNet v1; predicted
90. RXFP3 (Relaxin-3 receptor 1): listed by NicheNet v1; predicted
91. RXFP4 (Relaxin-3 receptor 2): listed by NicheNet v1; predicted
92. S1PR1 (Sphingosine 1-phosphate receptor 1): listed by NicheNet v1; predicted
93. S1PR2 (Sphingosine 1-phosphate receptor 2): listed by NicheNet v1; predicted
94. S1PR3 (Sphingosine 1-phosphate receptor 3): listed by NicheNet v1; predicted
95. S1PR4 (Sphingosine 1-phosphate receptor 4): listed by NicheNet v1; predicted
96. S1PR5 (Sphingosine 1-phosphate receptor 5): listed by NicheNet v1; predicted
97. SSTR1 (Somatostatin receptor type 1): listed by NicheNet v1; predicted
98. SSTR2 (Somatostatin receptor type 2): listed by NicheNet v1; predicted
99. SSTR3 (Somatostatin receptor type 3): listed by NicheNet v1; predicted
100. SSTR4 (Somatostatin receptor type 4): listed by NicheNet v1; predicted
101. SSTR5 (Somatostatin receptor type 5): listed by NicheNet v1; predicted
102. SUCNR1 (Succinate receptor 1): listed by NicheNet v1; predicted
103. TAS2R1 (Taste receptor type 2 member 1): listed by NicheNet v1; predicted
104. TAS2R10 (Taste receptor type 2 member 10): listed by NicheNet v1; predicted
105. TAS2R13 (Taste receptor type 2 member 13): listed by NicheNet v1; predicted
106. TAS2R14 (Taste receptor type 2 member 14): listed by NicheNet v1; predicted
107. TAS2R16 (Taste receptor type 2 member 16): listed by NicheNet v1; predicted
108. TAS2R3 (Taste receptor type 2 member 3): listed by NicheNet v1; predicted
109. TAS2R31 (Taste receptor type 2 member 31): listed by NicheNet v1; predicted
110. TAS2R38 (Taste receptor type 2 member 38): listed by NicheNet v1; predicted
111. TAS2R39 (Taste receptor type 2 member 39): listed by NicheNet v1; predicted
112. TAS2R4 (Taste receptor type 2 member 4): listed by NicheNet v1; predicted
113. TAS2R40 (Taste receptor type 2 member 40): listed by NicheNet v1; predicted
114. TAS2R41 (Taste receptor type 2 member 41): listed by NicheNet v1; predicted
115. TAS2R46 (Taste receptor type 2 member 46): listed by NicheNet v1; predicted
116. TAS2R60 (Taste receptor type 2 member 60): listed by NicheNet v1; predicted
117. TAS2R7 (Taste receptor type 2 member 7): listed by NicheNet v1; predicted
118. VTN (Vitronectin): listed by NicheNet v1; predicted